# RNF121
Organism: Homo sapiens
Identifier: Q9H920
Protein name: E3 ubiquitin ligase RNF121

Regulation collected from pathway and interaction resources:
1. BIRC6+RPS27A complex activates RNF121 [SIGNOR; PMID 34199813]
2. BIRC6+UBA52 complex activates RNF121 [SIGNOR; PMID 34199813]
3. BIRC6+UBB complex activates RNF121 [SIGNOR; PMID 34199813]
4. BIRC6+UBC complex activates RNF121 [SIGNOR; PMID 34199813]
5. RPS27A+UBE2A complex activates RNF121 [SIGNOR; PMID 34199813]
6. RPS27A+UBE2B complex activates RNF121 [SIGNOR; PMID 34199813]
7. RPS27A+UBE2C complex activates RNF121 [SIGNOR; PMID 34199813]
8. RPS27A+UBE2D1 complex activates RNF121 [SIGNOR; PMID 34199813]
9. RPS27A+UBE2D2 complex activates RNF121 [SIGNOR; PMID 34199813]
10. RPS27A+UBE2D3 complex activates RNF121 [SIGNOR; PMID 34199813]
11. RPS27A+UBE2D4 complex activates RNF121 [SIGNOR; PMID 34199813]
12. RPS27A+UBE2E1 complex activates RNF121 [SIGNOR; PMID 34199813]
13. RPS27A+UBE2E2 complex activates RNF121 [SIGNOR; PMID 34199813]
14. RPS27A+UBE2E3 complex activates RNF121 [SIGNOR; PMID 34199813]
15. RPS27A+UBE2G1 complex activates RNF121 [SIGNOR; PMID 34199813]
16. RPS27A+UBE2G2 complex activates RNF121 [SIGNOR; PMID 34199813]
17. RPS27A+UBE2H complex activates RNF121 [SIGNOR; PMID 34199813]
18. RPS27A+UBE2I complex activates RNF121 [SIGNOR; PMID 34199813]
19. RPS27A+UBE2J1 complex activates RNF121 [SIGNOR; PMID 34199813]
20. RPS27A+UBE2J2 complex activates RNF121 [SIGNOR; PMID 34199813]
21. RPS27A+UBE2K complex activates RNF121 [SIGNOR; PMID 34199813]
22. RPS27A+UBE2L3 complex activates RNF121 [SIGNOR; PMID 34199813]
23. RPS27A+UBE2L5 complex activates RNF121 [SIGNOR; PMID 34199813]
24. RPS27A+UBE2L6 complex activates RNF121 [SIGNOR; PMID 34199813]
25. RPS27A+UBE2M complex activates RNF121 [SIGNOR; PMID 34199813]
26. RPS27A+UBE2N complex activates RNF121 [SIGNOR; PMID 34199813]
27. RPS27A+UBE2NL complex activates RNF121 [SIGNOR; PMID 34199813]
28. RPS27A+UBE2Q1 complex activates RNF121 [SIGNOR; PMID 34199813]
29. RPS27A+UBE2Q2 complex activates RNF121 [SIGNOR; PMID 34199813]
30. RPS27A+UBE2R2 complex activates RNF121 [SIGNOR; PMID 34199813]
31. RPS27A+UBE2S complex activates RNF121 [SIGNOR; PMID 34199813]
32. RPS27A+UBE2T complex activates RNF121 [SIGNOR; PMID 34199813]
33. RPS27A+UBE2U complex activates RNF121 [SIGNOR; PMID 34199813]
34. RPS27A+UBE2V1 complex activates RNF121 [SIGNOR; PMID 34199813]
35. RPS27A+UBE2V2 complex activates RNF121 [SIGNOR; PMID 34199813]
36. RPS27A+UBE2W complex activates RNF121 [SIGNOR; PMID 34199813]
37. RPS27A+UBE2Z complex activates RNF121 [SIGNOR; PMID 34199813]
38. UBA52+UBE2A complex activates RNF121 [SIGNOR; PMID 34199813]
39. UBA52+UBE2B complex activates RNF121 [SIGNOR; PMID 34199813]
40. UBA52+UBE2C complex activates RNF121 [SIGNOR; PMID 34199813]
41. UBA52+UBE2D1 complex activates RNF121 [SIGNOR; PMID 34199813]
42. UBA52+UBE2D2 complex activates RNF121 [SIGNOR; PMID 34199813]
43. UBA52+UBE2D3 complex activates RNF121 [SIGNOR; PMID 34199813]
44. UBA52+UBE2D4 complex activates RNF121 [SIGNOR; PMID 34199813]
45. UBA52+UBE2E1 complex activates RNF121 [SIGNOR; PMID 34199813]
46. UBA52+UBE2E2 complex activates RNF121 [SIGNOR; PMID 34199813]
47. UBA52+UBE2E3 complex activates RNF121 [SIGNOR; PMID 34199813]
48. UBA52+UBE2G1 complex activates RNF121 [SIGNOR; PMID 34199813]
49. UBA52+UBE2G2 complex activates RNF121 [SIGNOR; PMID 34199813]
50. UBA52+UBE2H complex activates RNF121 [SIGNOR; PMID 34199813]
51. UBA52+UBE2I complex activates RNF121 [SIGNOR; PMID 34199813]
52. UBA52+UBE2J1 complex activates RNF121 [SIGNOR; PMID 34199813]
53. UBA52+UBE2J2 complex activates RNF121 [SIGNOR; PMID 34199813]
54. UBA52+UBE2K complex activates RNF121 [SIGNOR; PMID 34199813]
55. UBA52+UBE2L3 complex activates RNF121 [SIGNOR; PMID 34199813]
56. UBA52+UBE2L5 complex activates RNF121 [SIGNOR; PMID 34199813]
57. UBA52+UBE2L6 complex activates RNF121 [SIGNOR; PMID 34199813]
58. UBA52+UBE2M complex activates RNF121 [SIGNOR; PMID 34199813]
59. UBA52+UBE2N complex activates RNF121 [SIGNOR; PMID 34199813]
60. UBA52+UBE2NL complex activates RNF121 [SIGNOR; PMID 34199813]
61. UBA52+UBE2Q1 complex activates RNF121 [SIGNOR; PMID 34199813]
62. UBA52+UBE2Q2 complex activates RNF121 [SIGNOR; PMID 34199813]
63. UBA52+UBE2R2 complex activates RNF121 [SIGNOR; PMID 34199813]
64. UBA52+UBE2S complex activates RNF121 [SIGNOR; PMID 34199813]
65. UBA52+UBE2T complex activates RNF121 [SIGNOR; PMID 34199813]
66. UBA52+UBE2U complex activates RNF121 [SIGNOR; PMID 34199813]
67. UBA52+UBE2V1 complex activates RNF121 [SIGNOR; PMID 34199813]
68. UBA52+UBE2V2 complex activates RNF121 [SIGNOR; PMID 34199813]
69. UBA52+UBE2W complex activates RNF121 [SIGNOR; PMID 34199813]
70. UBA52+UBE2Z complex activates RNF121 [SIGNOR; PMID 34199813]
71. UBB+UBE2A complex activates RNF121 [SIGNOR; PMID 34199813]
72. UBB+UBE2B complex activates RNF121 [SIGNOR; PMID 34199813]
73. UBB+UBE2C complex activates RNF121 [SIGNOR; PMID 34199813]
74. UBB+UBE2D1 complex activates RNF121 [SIGNOR; PMID 34199813]
75. UBB+UBE2D2 complex activates RNF121 [SIGNOR; PMID 34199813]
76. UBB+UBE2D3 complex activates RNF121 [SIGNOR; PMID 34199813]
77. UBB+UBE2D4 complex activates RNF121 [SIGNOR; PMID 34199813]
78. UBB+UBE2E1 complex activates RNF121 [SIGNOR; PMID 34199813]
79. UBB+UBE2E2 complex activates RNF121 [SIGNOR; PMID 34199813]
80. UBB+UBE2E3 complex activates RNF121 [SIGNOR; PMID 34199813]
81. UBB+UBE2G1 complex activates RNF121 [SIGNOR; PMID 34199813]
82. UBB+UBE2G2 complex activates RNF121 [SIGNOR; PMID 34199813]
83. UBB+UBE2H complex activates RNF121 [SIGNOR; PMID 34199813]
84. UBB+UBE2I complex activates RNF121 [SIGNOR; PMID 34199813]
85. UBB+UBE2J1 complex activates RNF121 [SIGNOR; PMID 34199813]
86. UBB+UBE2J2 complex activates RNF121 [SIGNOR; PMID 34199813]
87. UBB+UBE2K complex activates RNF121 [SIGNOR; PMID 34199813]
88. UBB+UBE2L3 complex activates RNF121 [SIGNOR; PMID 34199813]
89. UBB+UBE2L5 complex activates RNF121 [SIGNOR; PMID 34199813]
90. UBB+UBE2L6 complex activates RNF121 [SIGNOR; PMID 34199813]
91. UBB+UBE2M complex activates RNF121 [SIGNOR; PMID 34199813]
92. UBB+UBE2N complex activates RNF121 [SIGNOR; PMID 34199813]
93. UBB+UBE2NL complex activates RNF121 [SIGNOR; PMID 34199813]
94. UBB+UBE2Q1 complex activates RNF121 [SIGNOR; PMID 34199813]
95. UBB+UBE2Q2 complex activates RNF121 [SIGNOR; PMID 34199813]
96. UBB+UBE2R2 complex activates RNF121 [SIGNOR; PMID 34199813]
97. UBB+UBE2S complex activates RNF121 [SIGNOR; PMID 34199813]
98. UBB+UBE2T complex activates RNF121 [SIGNOR; PMID 34199813]
99. UBB+UBE2U complex activates RNF121 [SIGNOR; PMID 34199813]
100. UBB+UBE2V1 complex activates RNF121 [SIGNOR; PMID 34199813]
101. UBB+UBE2V2 complex activates RNF121 [SIGNOR; PMID 34199813]
102. UBB+UBE2W complex activates RNF121 [SIGNOR; PMID 34199813]
103. UBB+UBE2Z complex activates RNF121 [SIGNOR; PMID 34199813]
104. UBC+UBE2A complex activates RNF121 [SIGNOR; PMID 34199813]
105. UBC+UBE2B complex activates RNF121 [SIGNOR; PMID 34199813]
106. UBC+UBE2C complex activates RNF121 [SIGNOR; PMID 34199813]
107. UBC+UBE2D1 complex activates RNF121 [SIGNOR; PMID 34199813]
108. UBC+UBE2D2 complex activates RNF121 [SIGNOR; PMID 34199813]
109. UBC+UBE2D3 complex activates RNF121 [SIGNOR; PMID 34199813]
110. UBC+UBE2D4 complex activates RNF121 [SIGNOR; PMID 34199813]
111. UBC+UBE2E1 complex activates RNF121 [SIGNOR; PMID 34199813]
112. UBC+UBE2E2 complex activates RNF121 [SIGNOR; PMID 34199813]
113. UBC+UBE2E3 complex activates RNF121 [SIGNOR; PMID 34199813]
114. UBC+UBE2G1 complex activates RNF121 [SIGNOR; PMID 34199813]
115. UBC+UBE2G2 complex activates RNF121 [SIGNOR; PMID 34199813]
116. UBC+UBE2H complex activates RNF121 [SIGNOR; PMID 34199813]
117. UBC+UBE2I complex activates RNF121 [SIGNOR; PMID 34199813]
118. UBC+UBE2J1 complex activates RNF121 [SIGNOR; PMID 34199813]
119. UBC+UBE2J2 complex activates RNF121 [SIGNOR; PMID 34199813]
120. UBC+UBE2K complex activates RNF121 [SIGNOR; PMID 34199813]
121. UBC+UBE2L3 complex activates RNF121 [SIGNOR; PMID 34199813]
122. UBC+UBE2L5 complex activates RNF121 [SIGNOR; PMID 34199813]
123. UBC+UBE2L6 complex activates RNF121 [SIGNOR; PMID 34199813]
124. UBC+UBE2M complex activates RNF121 [SIGNOR; PMID 34199813]
125. UBC+UBE2N complex activates RNF121 [SIGNOR; PMID 34199813]
126. UBC+UBE2NL complex activates RNF121 [SIGNOR; PMID 34199813]
127. UBC+UBE2Q1 complex activates RNF121 [SIGNOR; PMID 34199813]
128. UBC+UBE2Q2 complex activates RNF121 [SIGNOR; PMID 34199813]
129. UBC+UBE2R2 complex activates RNF121 [SIGNOR; PMID 34199813]
130. UBC+UBE2S complex activates RNF121 [SIGNOR; PMID 34199813]
131. UBC+UBE2T complex activates RNF121 [SIGNOR; PMID 34199813]
132. UBC+UBE2U complex activates RNF121 [SIGNOR; PMID 34199813]
133. UBC+UBE2V1 complex activates RNF121 [SIGNOR; PMID 34199813]
134. UBC+UBE2V2 complex activates RNF121 [SIGNOR; PMID 34199813]
135. UBC+UBE2W complex activates RNF121 [SIGNOR; PMID 34199813]
136. UBC+UBE2Z complex activates RNF121 [SIGNOR; PMID 34199813]
137. AR (Androgen receptor) regulates transcription of RNF121 [HTRIdb; PMID 20610535]
138. FOXP3 (Forkhead box protein P3) regulates transcription of RNF121 [HTRIdb; PMID 20554955]

Intercellular roles and location: intracellular, transmembrane